(9Z,12Z)-octadecadienoate + O2 = (13R)-hydroperoxy-(9Z,11E)-octadecadienoate
Rhea reaction RHEA:51240

Participants:
- (9Z,12Z)-octadecadienoate [linoleate]: CHEBI:30245; formula C18H31O2, charge -1; SMILES CCCCC/C=C\C/C=C\CCCCCCCC(=O)[O-]
- O2 [dioxygen]: CHEBI:15379; formula O2, charge 0; SMILES O=O
- (13R)-hydroperoxy-(9Z,11E)-octadecadienoate [13(R)-HPODE(1−)]: CHEBI:133985; formula C18H31O4, charge -1; SMILES CCCCC[C@H](/C=C/C=C\CCCCCCCC(=O)[O-])OO
Reaction SMILES (left to right): CCCCC/C=C\C/C=C\CCCCCCCC(=O)[O-].O=O>>CCCCC[C@H](/C=C/C=C\CCCCCCCC(=O)[O-])OO
Status: approved, chemically balanced.
Specific form of: (9Z,12Z)-octadecadienoate + O2 = 13-hydroperoxy-(9Z,11E)-octadecadienoate (RHEA:48848)

Enzymes curated in Swiss-Prot (5 proteins, 5 organisms):
- Colletotrichum gloeosporioides (strain Cg-14) (Anthracnose fungus) (Glomerella cingulata): CGLO_15145, Manganese lipoxygenase (T0JRM4; experimental; PMID:26113537)
- Gaeumannomyces avenae (Oat take-all root rot fungus) (Gaeumannomyces graminis var. avenae): Manganese lipoxygenase (Q8X151; experimental; PMID:15629124)
- Gaeumannomyces tritici (Wheat and barley take-all root rot fungus) (Gaeumannomyces graminis var. tritici): Manganese lipoxygenase (Q8X150; experimental; PMID:10751400, PMID:9582345)
- Nakataea oryzae (Rice stem rot fungus) (Magnaporthe salvinii): Manganese lipoxygenase (P0CT92; experimental; PMID:23233731)
- Pyricularia oryzae (strain 70-15 / ATCC MYA-4617 / FGSC 8958) (Rice blast fungus) (Magnaporthe oryzae): MGG_08499, Manganese lipoxygenase (G4NAP4; experimental; PMID:26264916)

Literature: PMID:10751400, PMID:23233731, PMID:26113537, PMID:26264916, PMID:15629124, PMID:9582345, PMID:9582346
